Organism: Homo sapiens
EC: 2.3.1.17
Specific function: Plays a role in the regulation of lipogenesis by producing N-acetylaspartate acid (NAA), a brain-specific metabolite. NAA occurs in high concentration in brain and its hydrolysis plays a significant part in the maintenance of intact white matter. Promotes dopamine uptake by regulating TNF-alpha expression. Attenuates methamphetamine-induced inhibition of dopamine uptake.

Associated metabolites
Acetyl-CoA; L-Aspartic acid; Coenzyme A; N-Acetyl-L-aspartic acid

Gene Ontology
Biological process: positive regulation of dopamine uptake involved in synaptic transmission
Cellular component: rough endoplasmic reticulum membrane; mitochondrial membrane; integral to membrane
Molecular function: aspartate N-acetyltransferase activity

Protein: N-acetylaspartate synthetase (gene NAT8L, UniProt Q8N9F0, HMDBP11849, locus 4p16.3); also called NAA synthetase, Camello-like protein 3, N-acetyltransferase 8-like protein